NAD+ + (S)-3-Hydroxy-butanoyl-CoA = NADH + Acetoacetyl-CoA ( Tryptophan degradation )

Organism: Homo sapiens
Source: INOH (Pathway Commons 12) MI0021686

Steps:

Reaction 1: Oxidation/reduction
Reaction: NAD+ + (S)-3-Hydroxy-butanoyl-CoA <=> NADH + Acetoacetyl-CoA
Takes place in: cell
Catalysed by: EHHADH | HADHSC | HADHA | HADH2 (HSD17B10)
Follows, from another pathway: 2 Acetyl-CoA = CoA + Acetoacetyl-CoA ( Tryptophan degradation )

Members (4): EHHADH, HADH, HADHA, HSD17B10